Target: FOS+JUN
Organism: Homo sapiens
Identifier: complex of P01100_P05412

Regulation collected from pathway and interaction resources:
- SMAD3+SMAD4 complex activates FOS+JUN [SIGNOR; PMID 22926518, 9732876]
- EPAS1 (Endothelial PAS domain-containing protein 1) inhibits FOS+JUN [SIGNOR; PMID 24383088]
- ESR1 (Estrogen receptor) activates FOS+JUN [SIGNOR; PMID 18247370]
- MAPK8 (Mitogen-activated protein kinase 8) activates FOS+JUN [SIGNOR; PMID 8137421]
- SMAD2+SMAD4 complex activates FOS+JUN [SIGNOR; PMID 22926518]

Intercellular roles and location: intracellular